MNXR202730: reaction in the MetaNetX namespace

Reaction: (2E,10E)-dode-2,10-dicenoyl-CoA (MNXM1379886) + oxaloacetate (MNXM46) + H2O (WATER) = (4E,11E)-2-hydroxytrideca-4,11-dien-1,2,3-tricarboxylate (MNXM1379900) + H(+) (MNXM1) + CoA (MNXM727276)
Mass and charge balanced.
Compounds:
- (2E,10E)-dode-2,10-dicenoyl-CoA (MNXM1379886; chebi:197428), C33H50N7O17P3S, charge -4, SMILES C/C=C/CCCCCC/C=C/C(=O)SCCNC(=O)CCNC(=O)[C@H](O)C(C)(C)COP(=O)([O-])OP(=O)([O-])OC[C@H]1O[C@@H](N2C=NC3=C2N=CN=C3N)[C@H](O)[C@@H]1OP(=O)([O-])[O-]
- oxaloacetate (MNXM46; chebi:16452), C4H2O5, charge -2, SMILES O=C([O-])CC(=O)C(=O)[O-]
- H2O (WATER; mnx:WATER), H2O, charge 0, SMILES [H]O[H]
- (4E,11E)-2-hydroxytrideca-4,11-dien-1,2,3-tricarboxylate (MNXM1379900; chebi:197445), C16H21O7, charge -3, SMILES C/C=C/CCCCC/C=C/C(C(=O)[O-])C(O)(CC(=O)[O-])C(=O)[O-]
- H(+) (MNXM1; mnx:PROTON), H, charge 1, SMILES [H+]
- CoA (MNXM727276; chebi:57287), C21H32N7O16P3S, charge -4, SMILES CC(C)(COP(=O)([O-])OP(=O)([O-])OC[C@H]1O[C@@H](N2C=NC3=C2N=CN=C3N)[C@H](O)[C@@H]1OP(=O)([O-])[O-])[C@@H](O)C(=O)NCCC(=O)NCCS

The same reaction in each source database:
- Rhea 77751: (2E,10E)-dode-2,10-dicenoyl-CoA + oxaloacetate + H2O = (4E,11E)-2-hydroxytrideca-4,11-dien-1,2,3-tricarboxylate + CoA + H(+)
